ARHGEF5: pathway-derived functional interactions
Reactome functional interaction network. Organism: Homo sapiens.

- ARHGEF5 acts on [activation, catalysis] RHOA.
- ARHGEF5 acts on [catalysis] RAC1, RHOB, RHOC.